Organism: Homo sapiens

Regulation collected from pathway and interaction resources:
Signalling regulators without a cited paper, each acts on [this gene product]: AURKB [PhosphoSite]; CHEK1 [PhosphoSite, iPTMnet]
AR (Androgen receptor) regulates transcription of [this gene product] [HTRIdb; PMID 20610535]
FOXP3 (Forkhead box protein P3) regulates transcription of [this gene product] [HTRIdb; PMID 20554955]
Phosphorylation at Ser661 by CHEK1 [PhosphoSite]
Phosphorylation at Ser1013 by AURKB [PhosphoSite]

Intercellular roles and location: intracellular

Target: PRRC2C
Identifier: Q9Y520
Protein name: Translational regulator PRRC2C